MNXR193271: 3-hydroxyacyl-[acyl-carrier-protein] dehydratase

Reaction: a (3R,8S)-3-hydroxy-8-methyldecanoyl-[acp] = a (2E,8S)-8-methyldec-2-enoyl-[acp] + H2O
Mass and charge balanced.
Compounds:
- a (3R,8S)-3-hydroxy-8-methyldecanoyl-[acp] (MNXM1133875; metacycM:3-Hydroxy-8-Methyldecanoyl-ACPs), C25H45N3O10PS*2, charge -1, SMILES [*]N[C@@H](COP(=O)([O-])OCC(C)(C)[C@@H](O)C(=O)NCCC(=O)NCCSC(=O)C[C@H](O)CCCC[C@@H](C)CC)C([*])=O
- a (2E,8S)-8-methyldec-2-enoyl-[acp] (MNXM1133930; metacycM:8-Methyl-Dec-2-enoyl-ACPs), C25H43N3O9PS*2, charge -1, SMILES [*]N[C@@H](COP(=O)([O-])OCC(C)(C)[C@@H](O)C(=O)NCCC(=O)NCCSC(=O)/C=C/CCCC[C@@H](C)CC)C([*])=O
- H2O (WATER; mnx:WATER), H2O, charge 0, SMILES [H]O[H]
EC numbers: 4.2.1.59 (3-hydroxyacyl-[acyl-carrier-protein] dehydratase)

The same reaction in each source database:
- MetaCyc RXN-21623: a (3R,8S)-3-hydroxy-8-methyldecanoyl-[acp] => a (2E,8S)-8-methyldec-2-enoyl-[acp] + H2O
